MNXR185082: reaction in the MetaNetX namespace

Reaction: (2R)-3-phospho-glyceroyl phosphate (MNXM1364464) + ACP (MNXM740696) + H2O (WATER) = 2 phosphate (MNXM9)
Not balanced or not checked.
Compounds:
- (2R)-3-phospho-glyceroyl phosphate (MNXM1364464; chebi:57604), C3H4O10P2, charge -4, SMILES O=C(OP(=O)([O-])[O-])[C@H](O)COP(=O)([O-])[O-]
- ACP (MNXM740696; seedM:cpd11493)
- H2O (WATER; mnx:WATER), H2O, charge 0, SMILES [H]O[H]
- phosphate (MNXM9; chebi:43474), HO4P, charge -2, SMILES [H]OP(=O)([O-])[O-]

The same reaction in each source database:
- ModelSEED rxn43319: H2O + 1,3-Bisphospho-D-glycerate + ACP = 2 Phosphate
